Reaction: alpha-maltose 6'-phosphate (MNXM1104316) + H2O (WATER) = alpha-D-glucose (MNXM1105027) + alpha-D-glucose 6-phosphate (MNXM1105855)
Mass and charge balanced.
Compounds:
- alpha-maltose 6'-phosphate (MNXM1104316; chebi:57478), C12H21O14P, charge -2, SMILES O=P([O-])([O-])OC[C@H]1O[C@H](O[C@H]2[C@H](O)[C@@H](O)[C@@H](O)O[C@@H]2CO)[C@H](O)[C@@H](O)[C@@H]1O
- H2O (WATER; mnx:WATER), H2O, charge 0, SMILES [H]O[H]
- alpha-D-glucose (MNXM1105027; chebi:17925), C6H12O6, charge 0, SMILES OC[C@H]1O[C@H](O)[C@H](O)[C@@H](O)[C@@H]1O
- alpha-D-glucose 6-phosphate (MNXM1105855; chebi:58225), C6H11O9P, charge -2, SMILES O=P([O-])([O-])OC[C@H]1O[C@H](O)[C@H](O)[C@@H](O)[C@@H]1O

The same reaction in each source database:
- ModelSEED: H2O + maltose-6-phosphate = alpha-D-Glucose + alpha-D-Glucose 6-phosphate

Names: R06115; Maltose-6'-phosphate 6-phosphoglucohydrolase; maltose-6'-phosphate glucosidase
EC numbers: 3.2.1.122 (maltose-6'-phosphate glucosidase)
Source identifiers: ModelSEED rxn15075
MetaNetX MNXR191971
